Organism: Homo sapiens

Ligands in cell-cell communication lists:
IL25 (Interleukin-25): listed by CellChatDB (via LIANA), CellChatDB v2, CellPhoneDB (via LIANA), CellPhoneDB v5, Cellinker (via LIANA), LIANA consensus, OmniPath ligrecextra; IL17 signalling; secreted signaling; KEGG: hsa04060; Signaling by Interleukin; ligand-receptor; PMID 18768888, 11058597, 19838198, 25204502

Receptor: IL17RA+IL17RB